A compound

## Properties
Formula: C10H14N5O7P(C5H8O6PR)n(C5H8O6PR)n

## Reactions
S-Adenosyl-L-methionine + this compound <=> S-Adenosyl-L-homocysteine + rRNA containing N6-methyladenine (R07232, EC 2.1.1.181)
S-Adenosyl-L-methionine + this compound <=> S-Adenosyl-L-homocysteine + N1-Methyladenine in rRNA (R10497, EC 2.1.1.286, 2.1.1.287)
2 S-Adenosyl-L-methionine + this compound <=> 2 S-Adenosyl-L-homocysteine + N6-Dimethyladenine in rRNA (R10716, EC 2.1.1.182, 2.1.1.183)

Name of this compound: Adenine in rRNA
KEGG compound C20648

## Comment
Generic compound in reaction hierarchy

## Cross-references
PubChem: 172232372
